Endothelial differentiation-related factor 1 (gene EDF1, UniProt Q3T0V7, BMDBP02732)

Organism: Bos taurus
Type: enzyme
General function: Transcription
Specific function: Transcriptional coactivator stimulating NR5A1 and ligand-dependent NR1H3/LXRA and PPARG transcriptional activities. Enhances the DNA-binding activity of ATF1, ATF2, CREB1 and NR5A1. Regulates nitric oxid synthase activity probably by sequestering calmodulin in the cytoplasm. Might function in endothelial cells differentiation, hormone-induced cardiomyocytes hypertrophy and lipid metabolism (By similarity).

Associated metabolites:
Calcium